1-hydroxy-2,3,5-trimethoxyxanthone
Homo sapiens, Comparative Toxicogenomics Database, MeSH C478004

Interactions in context:
- CYP1A2 protein results in increased metabolism of 1-hydroxy-2,3,5-trimethoxyxanthone (PMID 24380714)
- CYP2A6 protein results in increased metabolism of 1-hydroxy-2,3,5-trimethoxyxanthone (PMID 24380714)
- CYP2B6 protein results in increased metabolism of 1-hydroxy-2,3,5-trimethoxyxanthone (PMID 24380714)
- CYP2C8 protein results in increased metabolism of 1-hydroxy-2,3,5-trimethoxyxanthone (PMID 24380714)
- CYP3A4 protein results in increased metabolism of 1-hydroxy-2,3,5-trimethoxyxanthone (PMID 24380714)
